A KEGG ortholog group

## Functional classification
- KEGG Orthology (KO) > Not Included in Pathway or Brite > Unclassified: metabolism > Energy metabolism

This ortholog is energy-converting hydrogenase B subunit N.
KEGG ortholog K14123
Symbol: ehbN

## Cross-references
- COG: COG3261

## References
- Thauer RK et al. Methanogenic archaea: ecologically relevant differences in energy conservation. Nat Rev Microbiol 6:579-91 (2008) doi:10.1038/nrmicro1931
- Tersteegen A and Hedderich R. Methanobacterium thermoautotrophicum encodes two multisubunit membrane-bound [NiFe] hydrogenases. Transcription of the operons and sequence analysis of the deduced proteins. Eur J Biochem 264:930-43 (1999) doi:10.1046/j.1432-1327.1999.00692.x
- Anderson I et al. Genomic characterization of methanomicrobiales reveals three classes of methanogens. PLoS One 4:e5797 (2009) doi:10.1371/journal.pone.0005797
